A KEGG ortholog group

Reactions catalysed:
- alpha-L-Fucopyranose <=> beta-L-Fucopyranose (R10764)

Pathways:
- Fructose and mannose metabolism (map00051)
- Metabolic pathways (map01100)
- Microbial metabolism in diverse environments (map01120)

Functional classification:
- KEGG Orthology (KO) > Not Included in Pathway or Brite > Unclassified: metabolism > Enzymes with EC numbers
- Enzymes > 5. Isomerases > 5.1  Racemases and epimerases > 5.1.3  Acting on carbohydrates and derivatives > 5.1.3.29  this ortholog

Name of this ortholog: L-fucose mutarotase
KEGG ortholog K02431
Symbol: fucU, FUOM
EC: 5.1.3.29

Genes in model organisms:
- Homo sapiens (human): FUOM
- Mus musculus (house mouse): Fuom
- Escherichia coli K-12 MG1655: fucU
- Rattus norvegicus (rat): Fuom
- Danio rerio (zebrafish): fuom

Cross-references:
- COG: COG1869
- GO: 0036373

References:
- Ryu KS et al. NMR application probes a novel and ubiquitous family of enzymes that alter monosaccharide configuration. J Biol Chem 279:25544-8 (2004) PMID:15060078
- Park D et al. Characterization and role of fucose mutarotase in mammalian cells. Glycobiology 17:955-62 (2007) PMID:17602138
